Organism: Paramagnetospirillum magneticum (strain ATCC 700264 / AMB-1) (Magnetospirillum magneticum)

Sub-pathway: riboflavin from 2-hydroxy-3-oxobutyl phosphate and 5-amino-6-(D-ribitylamino)uracil
Step 1 of 2: 6,7-dimethyl-8-ribityllumazine synthase, gene ribH (amb2345), UniProt Q2W4S6, EC 2.5.1.78
  (2S)-2-hydroxy-3-oxobutyl phosphate + 5-amino-6-(D-ribitylamino)uracil = 6,7-dimethyl-8-(1-D-ribityl)lumazine + phosphate + 2 H2O + H(+) [RHEA:26152]
  Function: Catalyzes the formation of 6,7-dimethyl-8-ribityllumazine by condensation of 5-amino-6-(D-ribitylamino)uracil with 3,4-dihydroxy-2-butanone 4-phosphate. This is the penultimate step in the biosynthesis of riboflavin.
  Evidence for the pathway: by sequence model

Pathway: riboflavin biosynthesis (cofactor biosynthesis) in Paramagnetospirillum magneticum (strain ATCC 700264 / AMB-1) (Magnetospirillum magneticum).
